MNXR197551: UDPglucose:zeatin O-beta-D-glucosyltransferase

Reaction: UDP + O-beta-D-glucosyl-trans-zeatin + H(+) = UDP-alpha-D-glucose + trans-zeatin
Mass and charge balanced.
Compounds:
- UDP (MNXM1102128; chebi:58223), C9H11N2O12P2, charge -3, SMILES O=C1C=CN([C@@H]2O[C@H](COP(=O)([O-])OP(=O)([O-])[O-])[C@@H](O)[C@H]2O)C(=O)N1
- O-beta-D-glucosyl-trans-zeatin (MNXM1371272; chebi:38266), C16H23N5O6, charge 0, SMILES C/C(=C\CNC1=NC=NC2=C1N=CN2)CO[C@@H]1O[C@H](CO)[C@@H](O)[C@H](O)[C@H]1O
- H(+) (MNXM1; mnx:PROTON), H, charge 1, SMILES [H+]
- UDP-alpha-D-glucose (MNXM1364019; chebi:58885), C15H22N2O17P2, charge -2, SMILES O=C1C=CN([C@@H]2O[C@H](COP(=O)([O-])OP(=O)([O-])O[C@H]3O[C@H](CO)[C@@H](O)[C@H](O)[C@H]3O)[C@@H](O)[C@H]2O)C(=O)N1
- trans-zeatin (MNXM1371472; chebi:16522), C10H13N5O, charge 0, SMILES C/C(=C\CNC1=NC=NC2=C1N=CN2)CO
EC numbers: 2.4.1.203 (trans-zeatin O-beta-D-glucosyltransferase)

The same reaction in each source database:
- KEGG R02118 (UDPglucose:zeatin O-beta-D-glucosyltransferase): UDP-glucose + Zeatin <=> UDP + O-beta-D-Glucosylzeatin
- Rhea 23224: trans-zeatin + UDP-alpha-D-glucose = O-beta-D-glucosyl-trans-zeatin + UDP + H(+)
- ModelSEED rxn01527 (UDPglucose:zeatin O-beta-D-glucosyltransferase; R02118; UDP-glucose:trans-zeatin O-beta-D-glucosyltransferase; trans-zeatin O-beta-D-glucosyltransferase; uridine diphosphoglucose-zeatin O-glucosyltransferase; zeatin O-beta-D-glucosyltransferase; zeatin O-glucosyltransferase): UDP-glucose + Zeatin = UDP + O-beta-D-Glucosylzeatin
- ModelSEED rxn23980 (zeatin O-glucosyltransferase; RXN-4723.c; UDP-glucose:trans-zeatin O-beta-D-glucosyltransferase; trans-zeatin O-beta-D-glucosyltransferase; uridine diphosphoglucose-zeatin O-glucosyltransferase; zeatin O-beta-D-glucosyltransferase): Zeatin + UDP-GLUCOSE = UDP + O-beta-D-Glucosylzeatin
- ModelSEED rxn28297 (RXN-4723.n; UDP-glucose:trans-zeatin O-beta-D-glucosyltransferase; trans-zeatin O-beta-D-glucosyltransferase; uridine diphosphoglucose-zeatin O-glucosyltransferase; zeatin O-beta-D-glucosyltransferase; zeatin O-glucosyltransferase): Zeatin + UDP-GLUCOSE = UDP + O-beta-D-Glucosylzeatin
- ModelSEED rxn37776 (RXN-4723.n.araexp.CPD-12575; UDP-glucose:trans-zeatin O-beta-D-glucosyltransferase; UDPglucose:zeatin O-beta-D-glucosyltransferase; trans-zeatin O-beta-D-glucosyltransferase; uridine diphosphoglucose-zeatin O-glucosyltransferase; zeatin O-beta-D-glucosyltransferase; zeatin O-glucosyltransferase): UDP-glucose + Zeatin = UDP + O-beta-D-Glucosylzeatin
- ModelSEED rxn38376 (RXN-4723.e; UDP-glucose:trans-zeatin O-beta-D-glucosyltransferase; trans-zeatin O-beta-D-glucosyltransferase; uridine diphosphoglucose-zeatin O-glucosyltransferase; zeatin O-beta-D-glucosyltransferase; zeatin O-glucosyltransferase): Zeatin + UDP-GLUCOSE = UDP + O-beta-D-Glucosylzeatin
- ModelSEED rxn38377 (RXN-4723.e.maizeexp.CPD-12575; UDP-glucose:trans-zeatin O-beta-D-glucosyltransferase; UDPglucose:zeatin O-beta-D-glucosyltransferase; trans-zeatin O-beta-D-glucosyltransferase; uridine diphosphoglucose-zeatin O-glucosyltransferase; zeatin O-beta-D-glucosyltransferase; zeatin O-glucosyltransferase): UDP-glucose + Zeatin = UDP + O-beta-D-Glucosylzeatin
